Organism: Marinomonas sp. (strain MWYL1)

Sub-pathway: S-adenosyl-L-methionine from L-methionine
Step 1 of 1: S-adenosylmethionine synthase, gene metK (Mmwyl1_4320), UniProt A6W3D6, EC 2.5.1.6
  L-methionine + ATP + H2O = S-adenosyl-L-methionine + phosphate + diphosphate [RHEA:21080]
  Cofactors: Mg(2+), K(+)
  Location: Cytoplasm
  Function: Catalyzes the formation of S-adenosylmethionine (AdoMet) from methionine and ATP. The overall synthetic reaction is composed of two sequential steps, AdoMet formation and the subsequent tripolyphosphate hydrolysis which occurs prior to release of AdoMet from the enzyme.
  Evidence for the pathway: by sequence model

Pathway: S-adenosyl-L-methionine biosynthesis (amino-acid biosynthesis) in Marinomonas sp. (strain MWYL1).
